AGO4 (eukaryotic translation initiation factor 2C, 4)
Signalling relations curated in SPIKE. Organism: Homo sapiens.

- Interacts with: IPO8 [PMID 19167051]